Relations of Homo sapiens PSTPIP2 in Comparative Toxicogenomics Database, through Pathway Commons
Pathway Commons computed the links between genes from records about chemicals. Many just mean that two genes share a chemical or a treatment in the cited papers.

PSTPIP2 has its expression controlled by NOG [PMID 27188386]; TGFB1 [PMID 30165855].
PSTPIP2 is affected by 17beta-estradiol [PMID 30165855, 31614463]; 2-palmitoylglycerol [PMID 37199045]; 4,4'-sulfonyldiphenol [PMID 31601247]; CGP 52608 [PMID 28238834]; N(alpha)-methyl-L-tryptophan [PMID 31054353]; Resveratrol [PMID 23557933]; S-(1,2-dichlorovinyl)-L-cysteine [PMID 35811015]; acrylamide [PMID 28959563, 32763439]; aflatoxin B1 [PMID 20106945, 21632981, 22100608, 27153756]; all-trans-retinoic acid [PMID 33167477]; aristolochic acid A [PMID 33212167]; benzo[a]pyrene [PMID 20064835, 20106945, 21632981, 27901495, 32234424]; benzo[e]pyrene [PMID 30157460]; bis(2-ethylhexyl) phthalate [PMID 31163220]; bisphenol A [PMID 29275510, 31601247, 33221593, 34947998]; cyclosporin A [PMID 20106945]; cytarabine [PMID 19194470]; deoxynivalenol [PMID 31863870]; disodium selenite [PMID 24383545]; dorsomorphin [PMID 27188386]; fulvestrant [PMID 31601247]; isobutanol [PMID 29432896]; lipopolysaccharide [PMID 25890327, 35811015]; methapyrilene [PMID 30157460]; methotrexate [PMID 17379860].
PSTPIP2 is affected by paracetamol [PMID 22230336, 29067470]; phenylmercury acetate [PMID 26272509, 27188386]; sodium arsenite [PMID 29301061]; sunitinib [PMID 31533062]; trichostatin A [PMID 24935251]; valproic acid [PMID 23179753, 24935251, 26272509, 27188386, 29154799].
PSTPIP2 is in a complex with RORA.